Pathway figure: Biosynthetic Pathway of Aclacinomycin A
Paper: Characterization of rhodosaminyl-transfer by the AknS/AknT glycosylation complex and its use in reconstituting the biosynthetic pathway of Aclacinomycin A. Catherine Leimkuhler, et al. J Am Chem Soc. ;129(34):10546-10550. PMC2580061, Figure 2

Caption: Biosynthetic Pathway of Aclacinomycin A. a) Proposed biosynthetic patway: AknS/AknT transfers TDP-L-rhodosamine to aklavinone 4 to give rhodosaminyl-aklavinone 5. AknK then transfers TDP-2-deoxy-L-fucose followed by TDP-L-rhodinose which is then oxidized to yield Aclacinomycin A. b) HPLC analysis of AknS/T transfer of TDP- L-rhodosamine to aklavinone 4 to give rhodosaminylaklavinone 5.
